NR4A1: pathway-derived functional interactions
Reactome functional interaction network. Organism: Homo sapiens.

- NR4A1 acts on [activation, expression control, inhibition] NR3C1.
- NR4A1 is acted on by [catalysis] AKT1.
- NR4A1 is acted on by [expression control] E2F1, ELK4, HIF1A, KAT2A, RELA, SMARCA4, SMARCB1, SRF, TCF7L2, TFAP2A, TFAP2C.
- NR4A1 is functionally linked, without direction, to [same complex, shared input] BCL2, MED1, NCOR1, NCOR2, RXRA, RXRB, RXRG.